Pathway: putrescine biosynthesis via agmatine pathway
Organism: Salmonella newport (strain SL254)

Class: Amine and polyamine biosynthesis

Sub-pathway: putrescine from agmatine
Step 1 of 1: Agmatinase, gene speB (SNSL254_A3324), UniProt B4T5I5, EC 3.5.3.11
  agmatine + H2O = urea + putrescine [RHEA:13929]
  Cofactors: Mn(2+)
  Function: Catalyzes the formation of putrescine from agmatine.
  Evidence for the pathway: by sequence model
